# bmo-miR-2a-3p

Organism: Bombyx mori
Source: miRTarBase
Content: experimentally tested microRNA to target interactions; genes are those of the organism named

Repressed targets with strong evidence (1):
- Fng (fringe): Luciferase reporter assay, qRT-PCR, Western blot; PMID 26037405
